Pathway figure: T1D targets for therapeutic interventions in immune cells
Paper: PMC11964952
Possible Homo sapiens genes, matched automatically to the figure's text: APC, CD86, CD19, CD4, CD2, STAT4, TNF, CD80, AR, DPP4, CD28, ADO, CREM, IRF4, IL21R, TXNIP, IGFBP3, CD69, IFNG, IGF1, MAFA, TMEM219
